Reaction: diphosphate (MNXM11) + H(+) (MNXM1) + Lipoyl-Protein-N6-lipoyllysine (MNXM527980) + AMP (MNXM728294) = (R)-lipoate (MNXM1371179) + BCCP-monomers (MNXM16230) + ATP (MNXM3)
Mass and charge balanced.
Compounds:
- diphosphate (MNXM11; chebi:33019), HO7P2, charge -3, SMILES [H]OP(=O)([O-])OP(=O)([O-])[O-]
- H(+) (MNXM1; mnx:PROTON), H, charge 1, SMILES [H+]
- Lipoyl-Protein-N6-lipoyllysine (MNXM527980; seedM:cpd27418), C14H25N2O2S2*2, charge 1, SMILES [*][NH2+][C@@H](CCCCNC(=O)CCCC[C@H]1CCSS1)C([*])=O
- AMP (MNXM728294; chebi:456215), C10H12N5O7P, charge -2, SMILES NC1=NC=NC2=C1N=CN2[C@@H]1O[C@H](COP(=O)([O-])[O-])[C@@H](O)[C@H]1O
- (R)-lipoate (MNXM1371179; chebi:83088), C8H13O2S2, charge -1, SMILES O=C([O-])CCCC[C@@H]1CCSS1
- BCCP-monomers (MNXM16230; seedM:cpd22422), C6H14N2O*2, charge 2, SMILES [*][NH2+][C@@H](CCCC[NH3+])C([*])=O
- ATP (MNXM3; chebi:30616), C10H12N5O13P3, charge -4, SMILES NC1=NC=NC2=C1N=CN2[C@@H]1O[C@H](COP(=O)([O-])OP(=O)([O-])OP(=O)([O-])[O-])[C@@H](O)[C@H]1O

The same reaction in each source database:
- ModelSEED: ATP + (R)-Lipoic acid + BCCP-monomers = PPi + AMP + 2 H+ + Lipoyl-Protein-N6-lipoyllysine

Names: lipoate--protein ligase
EC numbers: 6.3.1.20 (lipoate--protein ligase)
Source identifiers: ModelSEED rxn41348
MetaNetX MNXR183997
